EC 1.4.3.15: D-glutamate(D-aspartate) oxidase

Class: Oxidoreductases (EC 1.-.-.-) > Acting on the CH-NH2 group of donors (EC 1.4.-.-) > With oxygen as acceptor (EC 1.4.3.-)
Reaction catalysed:
- D-glutamate + O2 + H2O = 2-oxoglutarate + H2O2 + NH4(+)
- D-aspartate + O2 + H2O = oxaloacetate + H2O2 + NH4(+)
Rhea reactions: D-glutamate + O2 + H2O = 2-oxoglutarate + H2O2 + NH4(+) (RHEA:10028); D-aspartate + O2 + H2O = oxaloacetate + H2O2 + NH4(+) (RHEA:12512)
Comments:
- D-glutamate and D-aspartate are oxidized at the same rate.
- Other D-monoaminodicarboxylates, and other D- and L-amino acids, are not oxidized. cf. EC 1.4.3.7 and EC 1.4.3.1.
